# Phosphatidyl-myo-inositol monomannoside
KEGG glycan G11291
Also called: PIM1; (Man)1 (Ino-P)1

Properties:
* Mass: 162.1 (Ino-P)
* Composition: (Man)1 (Ino-P)1

Reactions:
* GDP-D-mannose + 1-Phosphatidyl-D-myo-inositol <=> GDP + Phosphatidyl-myo-inositol monomannoside (R12038, EC 2.4.1.345)
* Acyl-CoA + Phosphatidyl-myo-inositol monomannoside <=> CoA + Triacylated phosphatidyl-myo-inositol monomannoside (R12039, EC 2.3.1.265)
* GDP-D-mannose + Phosphatidyl-myo-inositol monomannoside <=> GDP + Phosphatidyl-myo-inositol dimannoside (R12040, EC 2.4.1.346)

Pathways:
* Lipoarabinomannan (LAM) biosynthesis (map00571)
* Metabolic pathways (map01100)

Comment:
* Same as: C21606

Cross-references:
* GlyTouCan: G61491DK

References:
* Jennemann R et al. Glycoinositolphosphosphingolipids (basidiolipids) of higher mushrooms. Eur J Biochem 268:1190-205 (2001) PMID:11231270
